TLE2 (Homo sapiens): relations recorded in Comparative Toxicogenomics Database
Gene-to-gene relations here were derived automatically, often by joining two papers through a shared chemical. They need not mean that one gene acts on the other.

TLE2 has its expression controlled by INS [PMID 28628672]; NOG [PMID 27188386].
TLE2 is affected by 2,3,7,8-tetrachlorodibenzodioxine [PMID 21570461, 22298810]; 3-isobutyl-1-methyl-7H-xanthine [PMID 28628672]; Aflatoxin B2 alpha [PMID 30157460]; Arsenic [PMID 25304211]; Arsenic Trioxide [PMID 20458559, 26705709]; FR900359 [PMID 37730182]; N(alpha)-methyl-L-tryptophan [PMID 31054353]; Resveratrol [PMID 23557933]; Selenium [PMID 19244175]; aflatoxin B1 [PMID 27153756]; all-trans-retinoic acid [PMID 21934132]; benzo[a]pyrene [PMID 27901495]; bisphenol A [PMID 31601247]; caffeine [PMID 35688186]; cisplatin [PMID 27392435]; dexamethasone [PMID 28628672]; dorsomorphin [PMID 27188386]; doxorubicin [PMID 29803840]; entinostat [PMID 26272509, 27188386]; folic acid [PMID 21867686]; hydrogen peroxide [PMID 20044591]; indometacin [PMID 28628672]; lead(0) [PMID 28903495]; nickel atom [PMID 24768652, 25583101]; phenobarbital [PMID 19159669, 23091169].
TLE2 is affected by progesterone [PMID 21540246]; silicon dioxide [PMID 25895662]; sodium arsenite [PMID 34032870]; triclosan [PMID 30510588]; valproic acid [PMID 19101580, 29154799].